conserved hypothetical protein (PA3747)

Organism: Pseudomonas aeruginosa PAO1
Location: Cytoplasmic Membrane
General function: cytochrome complex assembly
Specific function: heme binding